MNXR177476: RXN-9471.c

Reaction: streptomycin 6-phosphate (MNXM2286) = dihydrostreptomycin 6-phosphate (MNXM2517)
Not balanced or not checked.
Compounds:
- streptomycin 6-phosphate (MNXM2286; chebi:57787), C21H41N7O15P, charge 1, SMILES C[NH2+][C@@H]1[C@H](O[C@H]2[C@H](O[C@H]3[C@H](O)[C@@H](OP(=O)([O-])[O-])[C@H](NC(N)=[NH2+])[C@@H](O)[C@@H]3NC(N)=[NH2+])O[C@@H](C)[C@]2(O)C=O)O[C@@H](CO)[C@H](O)[C@H]1O
- dihydrostreptomycin 6-phosphate (MNXM2517; chebi:57797), C21H43N7O15P, charge 1, SMILES C[NH2+][C@@H]1[C@H](O[C@H]2[C@H](O[C@H]3[C@H](O)[C@@H](OP(=O)([O-])[O-])[C@H](NC(N)=[NH2+])[C@@H](O)[C@@H]3NC(N)=[NH2+])O[C@@H](C)[C@]2(O)CO)O[C@@H](CO)[C@H](O)[C@H]1O

The same reaction in each source database:
- ModelSEED rxn25595 (RXN-9471.c): Dihydrostreptomycin 6-phosphate = 2 H+ + Streptomycin 6-phosphate
- ModelSEED rxn25596 (RXN-9471.p): Dihydrostreptomycin 6-phosphate = 2 H+ + Streptomycin 6-phosphate
